Reaction: diphosphate + beta-sesquiphellandrene = (2E,6E)-farnesyl diphosphate
Mass and charge balanced.
Compounds:
- diphosphate (MNXM11; chebi:33019), HO7P2, charge -3, SMILES [H]OP(=O)([O-])OP(=O)([O-])[O-]
- beta-sesquiphellandrene (MNXM8341; chebi:64361), C15H24, charge 0, SMILES C=C1C=C[C@@H]([C@@H](C)CCC=C(C)C)CC1
- (2E,6E)-farnesyl diphosphate (MNXM1363833; chebi:175763), C15H25O7P2, charge -3, SMILES CC(C)=CCC/C(C)=C/CC/C(C)=C/COP(=O)([O-])OP(=O)([O-])[O-]

The same reaction in each source database:
- KEGG: trans,trans-Farnesyl diphosphate <=> beta-Sesquiphellandrene + Diphosphate
- MetaCyc: (2E,6E)-farnesyl diphosphate => beta-sesquiphellandrene + diphosphate
- Rhea: (2E,6E)-farnesyl diphosphate = beta-sesquiphellandrene + diphosphate
- ModelSEED: Farnesyldiphosphate = PPi + H+ + beta-Sesquiphellandrene

Names: (2E,6E)-farnesyl diphosphate diphosphate-lyase (cyclizing, beta-sesquiphellandrene-forming); R09976; beta-sesquiphellandrene synthase
EC numbers: 4.2.3.123 (beta-sesquiphellandrene synthase)
Source identifiers: KEGG R09976, MetaCyc RXN-8430, Rhea 32699, ModelSEED rxn16822
MetaNetX MNXR113368
